PREX1 (phosphatidylinositol-3,4,5-trisphosphate-dependent Rac exchange factor 1)
Signalling relations curated in SPIKE. Organism: Homo sapiens.

Upstream: MYC inhibits (-) PREX1 by transcription regulation. MYC putative target genes [Zeller 2006, PMID 17093053]
Interacts with: SMNDC1 (IP) [PMID 17353931]; BZW1 (IP) [PMID 17353931]; MTOR (Y2H) [PMID 17565979]